Palustric acid
KEGG compound C12077
Also called: NSC 148945; 8,13-Abietadien-18-oic acid

[Properties]
Formula: C20H30O2
Exact mass: 302.2246
Mol weight: 302.45

[Reactions]
Palustradienal <=> Palustric acid (R09110)

[Pathways]
Diterpenoid biosynthesis (map00904)
Biosynthesis of secondary metabolites (map01110)

[Classification]
Lipids > PR  Prenol lipids > PR01 Isoprenoids > PR0104 C20 isoprenoids (diterpenes) > PR010405 Abietane diterpenoids

[Cross-references]
CAS: 1945-53-5
PubChem: 14228
ChEBI: 29660
LIPIDMAPS: LMPR0104050012
J-GLOBAL: J12.734E
